L-threonine degradation via oxydo-reductase pathway in Escherichia coli O45:K1 (strain S88 / ExPEC)

Class: Amino-acid degradation

Sub-pathway: glycine from L-threonine
Step 1 of 2: L-threonine 3-dehydrogenase, gene tdh (ECS88_4033), UniProt B7MFI0, EC 1.1.1.103
  L-threonine + NAD(+) = (2S)-2-amino-3-oxobutanoate + NADH + H(+) [RHEA:13161]
  Cofactors: Zn(2+)
  Location: Cytoplasm
  Function: Catalyzes the NAD(+)-dependent oxidation of L-threonine to 2-amino-3-ketobutyrate.
  Evidence for the pathway: by sequence model
